Organism: Drosophila melanogaster

Ligands in cell-cell communication lists:
fog (Protein folded gastrulation): listed by FlyPhoneDB, FlyPhoneDB2; other; high rank; annotation

Receptor: mthl1
Protein name: Probable G protein-coupled receptor Mth-like 1